ITGA2B-ITGB3 complex
Homo sapiens, CORUM

Synonyms: beta2B-beta3 integrin complex
Functions: cell adhesion; integrin complex
Cell line: in vitro
Purification: affinity chromatography technology
Reference: PMID 8132607

Subunits (2):
- ITGA2B (integrin subunit alpha 2b): Integrin alpha-IIb
- ITGB3 (integrin subunit beta 3): Integrin beta-3
